Organism: Homo sapiens

Regulation collected from pathway and interaction resources:
1. Binding partners, no direction known: AKTIP [HINT, HPRD, IntAct, Lit-BM-17; PMID 18799622, 32073997, 33961781, 23414517, 26186194]; HOOK1 [HINT, HPRD, HuRI, IntAct, Lit-BM-17; PMID 18799622, 32073997, 33961781, 32296183]; [this gene product] [HINT, HPRD; PMID 18799622, 27482052, 32073997]; KRT27 [HINT, HuRI, IntAct; PMID 33961781, 32296183]

Intercellular roles and location: intracellular

Target: HOOK3
Identifier: Q86VS8
Protein name: Protein Hook homolog 3